General metabolic pathway for M
Growth Kinetics, Carbon Isotope Fractionation, and Gene Expression in the Hyperthermophile Methanocaldococcus jannaschii during Hydrogen-Limited Growth and Interspecies Hydrogen Transfer. Begüm D. Topçuoğlu, et al. Appl Environ Microbiol. 2019 May 1;85(9):e00180-19. PMC6495749, F5

General metabolic pathway for M. jannaschii. The enzymes are (1) formylmethanofuran dehydrogenase, (2) formylmethanofuran:H4MPT formyltransferase, (3) cyclohydrolase, (4) H2-dependent methylene-H4MPT dehydrogenase (Hmd), (5) F420-dependent methylene-H4MPT dehydrogenase (Mtd), (6) methylene-H4MPT reductase (Mer), (7) CO dehydrogenase/acetyl-CoA synthase, (8) methyl-H4MPT:CoM methyltransferase, (9) methyl-CoM reductase (Mcr), (10) hydrogenase-heterodisulfide reductase complex, (11) F420-dependent hydrogenase, (12) membrane-bound ferredoxin-dependent hydrogenase, and (13) membrane-bound ATP synthase. MFR, methanofuran; H4MPT, tetrahydromethanopterin; F420, electron carrier coenzyme F420; CoA, coenzyme A; CoM, coenzyme M; CoB, coenzyme B; and Fd, electron carrier ferredoxin.
